EC 2.4.1.19: cyclomaltodextrin glucanotransferase (BRENDA) (part 6 of 18)
Reaction: Cyclizes part of a (1->4)-alpha-D-glucan chain by formation of a (1->4)-alpha-D-glucosidic bond

Substrates and products (continued):
- soluble starch + glycosyl acceptor <=> alpha-cyclodextrin + beta-cyclodextrin (strain NO2); Geobacillus stearothermophilus, Geobacillus stearothermophilus NO2 [Fujiwara 1992b]
- soluble starch + glycosyl acceptor <=> beta-cyclodextrin; Priestia megaterium, Bacillus ohbensis, Bacillus sp. (in: Bacteria), Niallia circulans, Niallia circulans 8, Thermoanaerobacterium thermosulfurigenes, Priestia megaterium No5, Thermoanaerobacterium thermosulfurigenes EM1, Thermococcus kodakarensis, Bacillus sp. (in: Bacteria) 1011, Niallia circulans 251, Salimicrobium halophilum, Paenibacillus illinoisensis, Paenibacillus illinoisensis ST-12K, Bacillus sp. (in: Bacteria) BE101 [Bovetto 1992a, Fujiwara 1992b, Tonkova 1998, Rashid 2002, Doukyu 2003]
- soluble starch + glycosyl acceptor <=> beta-cyclodextrin (ATCC 21783); Niallia circulans [Tonkova 1998]
- soluble starch + glycosyl acceptor <=> beta-cyclodextrin (E 192, waxy maize starch is the best substrate, wheat starch, corn starch, potato starch); Niallia circulans, Niallia circulans E 192, Niallia circulans 8 [Bovetto 1992a]
- soluble starch + glycosyl acceptor <=> beta-cyclodextrin (INMIA 3849); Salimicrobium halophilum, Salimicrobium halophilum INMIA-3849 [Tonkova 1998]
- soluble starch + glycosyl acceptor <=> beta-cyclodextrin (INMIA T42, INMIA A7/1); Bacillus sp. (in: Bacteria) [Tonkova 1998]
- soluble starch + glycosyl acceptor <=> beta-cyclodextrin + gamma-cyclodextrin; Bacillus sp. (in: Bacteria), Niallia circulans, Bacillus sp. (in: Bacteria) AL-6, Salimicrobium halophilum, Salimicrobium halophilum INMIA-3849, Niallia circulans 8, Alkalihalobacillus alcalophilus, Salimicrobium halophilum BIO-12H BIO-13H, Niallia circulans BIO-3m, Alkalihalobacillus alcalophilus BA-4229, Alkalihalobacillus alcalophilus B-3103 [Nakamura 1976, Fujita 1990, Tonkova 1998, Abelyan 2002]
- soluble starch + glycosyl acceptor <=> beta-cyclodextrin + gamma-cyclodextrin (AL-6); Bacillus sp. (in: Bacteria), Bacillus sp. (in: Bacteria) INMIA A7/1, Bacillus sp. (in: Bacteria) AL-6, Bacillus sp. (in: Bacteria) INMIA T4, Bacillus sp. (in: Bacteria) 1011, Bacillus sp. (in: Bacteria) INMIA 1919, Bacillus sp. (in: Bacteria) INMIA t6 [Tonkova 1998]
- soluble starch + glycosyl acceptor <=> cyclodextrins; Paenibacillus macerans, Geobacillus stearothermophilus, Niallia circulans, Micrococcus sp., Niallia circulans E 192, Niallia circulans 8, Klebsiella oxytoca, Geobacillus stearothermophilus NO2, Geobacillus stearothermophilus TC-91, Bacillus subtilis, Bacillus subtilis NA-1, Paenibacillus macerans IAM1243, Lederbergia lentus, Micrococcus luteus, Thermoanaerobacterium thermosulfurigenes, Geobacillus stearothermophilus N2, Thermoanaerobacterium thermosulfurigenes EM1 [Ivony 1983, Kato 1984, Lee 1991, Tanaka 1991, Bovetto 1992a, Fujiwara 1992a, Fujiwara 1992b, Sabioni 1992, Villette 1993, Tonkova 1998, Jeang 1999]
- soluble starch + glycosyl acceptor <=> cyclodextrins (corn starch); Geobacillus stearothermophilus, Geobacillus stearothermophilus ET1 [Chung 1998]
- soluble starch + glycosyl acceptor <=> cyclodextrins (tapioca starch, wheat starch); Cytobacillus firmus [Gawande 1999]
- soluble starch + glycosyl acceptor <=> cycloheptaamylose (No. 5 strain); Bacillus sp. (in: Bacteria), Bacillus sp. (in: Bacteria) 5 [Kitahata 1974]
- soluble starch + glycosyl acceptor <=> cyclohexaamylose; Paenibacillus macerans [Kitahata 1974]
- soluble starch + glycosyl acceptor <=> gamma-cyclodextrin; Bacillus sp. (in: Bacteria), Bacillus sp. (in: Bacteria) AL-6, Bacillus subtilis, Bacillus subtilis 313 [Fujita 1990, Akimaru 1991]
- soluble starch + glycosyl acceptor <=> gamma-cyclodextrin (AL-6); Bacillus sp. (in: Bacteria) [Tonkova 1998]
- soluble starch + glycosyl acceptor <=> gamma-cyclodextrin (strain no.313); Bacillus subtilis, Bacillus subtilis 313 [Fujita 1990]
- soluble starch + glycosyl acceptor <=> maltose + maltotriose + maltotetraose + maltopentaose; Geobacillus stearothermophilus, Geobacillus stearothermophilus NO2, Geobacillus stearothermophilus ET1 [Lee 2002]
- soluble starch + glycosyl acceptor <=> Schardinger beta-dextrin (ATCC 21783); Niallia circulans [Tomita 1993]
- soluble starch + H2O -> cyclodextrins; Lysinibacillus sphaericus, Weizmannia coagulans, Bacillus licheniformis, Niallia circulans, Paenibacillus macerans, Lysinibacillus sphaericus ATCC 7055, Thermococcus kodakarensis, Niallia circulans 251 [Tonkova 1998, Rashid 2002]
- soluble starch + H2O -> cyclodextrins (potato starch); Klebsiella pneumoniae, Paenibacillus macerans, Klebsiella pneumoniae M5, Weizmannia coagulans, Bacillus licheniformis, Niallia circulans, Alkalihalobacillus alcalophilus, Thermoactinomyces vulgaris [Bender 1977, Abelyan 2002]
- soluble starch + L-ascorbic acid -> 2-O-alpha-D-glucopyranosyl-L-ascorbic acid; Paenibacillus sp., Paenibacillus sp. JK-12, Paenibacillus sp. JB-13 [Tao 2019]
- soluble starch + L-sorbose <=> ?; Paenibacillus macerans [Park 1998]
- soluble starch + maltose -> alpha-cyclodextrin + beta-cyclodextrin + gamma-cyclodextrin + malto-oligosaccharides; Thermoanaerobacter sp. [Ji 2020]
- soluble starch + maltotriose <=> cyclodextrins; Geobacillus stearothermophilus, Weizmannia coagulans, Bacillus licheniformis, Niallia circulans, Paenibacillus macerans, Alkalihalobacillus alcalophilus, Thermoactinomyces vulgaris, Salimicrobium halophilum [Abelyan 2002]
- soluble starch + myo-inositol <=> ?; Paenibacillus macerans [Park 1998]
- soluble starch + ribose <=> ?; Paenibacillus macerans [Park 1998]
- soluble starch + sucrose <=> ?; Geobacillus stearothermophilus, Niallia circulans, Paenibacillus macerans, Geobacillus stearothermophilus TC-91, Weizmannia coagulans, Bacillus licheniformis, Alkalihalobacillus alcalophilus, Thermoactinomyces vulgaris, Salimicrobium halophilum, Bacillus licheniformis B-4025, Thermoactinomyces vulgaris Tac-3554, Bacillus licheniformis BIO-9m, Weizmannia coagulans BIO-13m [Shibuya 1993, Park 1998, Abelyan 2002]
- soluble starch + sucrose <=> maltosylfructose; Weizmannia coagulans [Akimaru 1991]
- soluble starch -> alpha-cyclodextrin (poly-lysine fused immobilization increases the Vmax of the immobilized CGTase by 40% without a change in Km. Maximum alpha-cyclodextrin productivity of 539.4 g/l*h is obtained with 2% soluble starch solution which is constantly fed at a flow rate of 4.0 ml/min in a continuous operation mode of a packed-bed reactor); Paenibacillus macerans [Rha 2005]
- soluble starch -> alpha-cyclodextrin + beta-cyclodextrin + gamma-cyclodextrin (product: at the initial stage of the reaction, alpha-cyclodextrin is the main product. Subsequently, the proportion of beta-cyclodextrin increases and becomes the main product after prolonged incubation. After 10 h or 40 h of incubation, the conversion rates of starch into cyclodextrins are 36.8% or 42.3%, respectively); Paenibacillus macerans, Paenibacillus macerans JBF05-01 [Li 2010b]
- soluble starch -> beta-cyclodextrin (51.5% conversion; product: 71% of total cyclodextrin formed); Salipaludibacillus agaradhaerens, Salipaludibacillus agaradhaerens WN-I [Ibrahim 2012]
- soluble starch -> beta-cyclodextrin (product: main product); Bacillus sp. (in: Bacteria), Bacillus sp. (in: Bacteria) G1 [Goh 2012a]
- sophoricoside + maltodextrin -> Glc-sophoricoside + Glc2-sophoricoside + Glc3-sophoricoside + Glc4-sophoricoside + Glc5-sophoricoside + Glc6-sophoricoside (more than 40% conversion ratio); Paenibacillus macerans [Han 2020]
- starch + ascorbic acid <=> 2-O-alpha-glucopyranosyl L-ascorbic acid; Geobacillus stearothermophilus [Shibuya 1993, Park 1998]
- starch + genistein -> genistein monoglucoside + genistein diglucoside + genistein triglucoside + genistein tetraglucoside; Paenibacillus macerans [Han 2017]
- starch + glycosyl acceptor -> alpha-cyclodextrin + beta-cyclodextrin; Bacillus sp. Y112 [Li 2020]
- starch + glycosyl acceptor -> alpha-cyclodextrin + beta-cyclodextrin + gamma-cyclodextrin (product: alpha-cyclodextrin, beta-cyclodextrin and gamma-cyclodextrin in the ratio of 0.26:1.0:0.86); Bacillus sp. (in: Bacteria) [Cao 2005]
- starch + glycosyl acceptor -> beta-cyclodextrin; Bacillus sp. ND1, Bacillus sp. DSM 2523 [Upadhyay 2019, M. Gholizadeh 2016]
- starch + glycosyl acceptor -> beta-cyclodextrin + gamma-cyclodextrin; Alkalihalobacillus pseudalcaliphilus, Alkalihalobacillus pseudalcaliphilus 8SB [Zhang 2017]
- starch + glycosyl acceptor -> cyclodextrin (the cyclodextrin product specificity can be changed into linear product specificity, by introducing a five-residue insertion mutation at the donor substrate binding subsites. The CGTase mutants remain clearly different from the maltogenic alpha-amylase, as they have much lower hydrolytic activities, they form linear products of variable sizes and they retain a low cyclodextrin forming activity, whereas maltogenic alpha-amylases produce primarily maltose. The five-residue insertion, concomitantly, strongly enhances the exo-specificity of CGTase); Thermoanaerobacterium thermosulfurigenes [Leemhuis 2003]
- starch + hesperidin <=> glycosyl hesperidin; Paenibacillus macerans [Park 1998]
- starch + maltose -> beta-cyclodextrin + gamma-cyclodextrin + maltooligosaccharides; Cytobacillus firmus [Gawande 1999, Lee 2003]
- starch + maltose -> cyclodextrins; Bacillus sp. G-825-6 [Sonnendecker 2017]
- starch + rutin <=> glycosyl rutin; Geobacillus stearothermophilus [Park 1998]
- starch + salicin <=> glycosyl salicin; Paenibacillus macerans [Park 1998]
- starch + stevioside <=> glycosyl stevioside; Geobacillus stearothermophilus, Paenibacillus macerans [Shibuya 1993, Park 1998]
- starch + stevioside <=> glycosyl stevioside (extrusion starch, raw starch and liquefied starch as glucosyl donor); Paenibacillus macerans [Park 1998]
- starch + sucrose <=> maltooligosyl sucrose; Geobacillus stearothermophilus, Geobacillus stearothermophilus TC-91 [Shibuya 1993]
- starch -> alpha-cyclodextrin; Niallia circulans [Tsuchiyama 1991]
- starch -> beta-cyclodextrin; Thermococcus sp., Thermococcus sp. B1001 [Yamamoto 1999]
- starch -> beta-cyclodextrin (intramolecular transglycosylation); Niallia circulans, Niallia circulans DF 9R [Ferrarotti 2006]
- starch -> beta-cyclodextrin + gamma-cyclodextrin; Niallia circulans, Niallia circulans 251 [Kelly 2008b]
- starch -> beta-cyclodextrin + gamma-cyclodextrin (86% beta-cyclodextrin and 14% of gamma-cyclodextrin are produced after 24 h incubation at 60°C, without adding any selective agent, in 0.1 M phosphate buffer); Bacillus sp. (in: Bacteria), Bacillus sp. (in: Bacteria) TS1-1 [Rahman 2006]
- starch -> beta-cyclodextrin + gamma-cyclodextrin (the maximum starch conversion to beta-cyclodextrin and gamma-cyclodextrin is 29% and 38%, for the immobilized and soluble enzyme, respectively); Thermoanaerobacter sp. [Tardioli 2006]
- starch -> cyclodextrin (enzymes from Escherichia coli, Bacillus macerans and Bacillus subtilis show similar production profile in cyclization reaction); Bacillus subtilis [Jeang 2005]
- starch -> cyclodextrin (enzymes from Escherichia coli, Bacillus macerans and Bacillus subtilis show similar pruduction profile in cyclization reaction); Escherichia coli, Paenibacillus macerans, Paenibacillus macerans IAM1243 [Jeang 2005]
- starch -> cyclodextrin (in acetatebuffer, pH 6.0, 60°C, the CGTase produces pre dominantly beta-cyclodextrin from either raw or gelatinized sago (Cycas revoluta) starch. Changing the buffer from acetate to phosphate reduces the yield of beta-cyclodextrin from 2.48 to 1.42 mg/ml, production of both alpha- and beta-cyclodextrins are more pronounced. The decrease in the production of cyclodextrins in phosphate buffer is significant at both pH 6.0 and 7.0. Changing the buffer to Tris/HCl (pH 7.0) shows a significant increase in beta-cyclodextrin production); Thermoanaerobacter sp. [Kamaruddin 2005]
- starch -> cyclodextrin (to manipulate the product specificity of the Paenibacillus sp. A11 and Bacillus macerans cyclodextrin glycosyltransferases towards the preferential formation of gamma-cyclodextrin (CD8), crosslinked imprinted protein of cyclodextrin glycosyltransferase is prepared by applying enzyme imprinting and immobilization methodologies. The native enzyme produces CD6:CD7:CD8:CD9 ratios of 15:65:20:0 at 40°C. The size of the synthesis products formed by the crosslinked imprinted cyclodextrin glycosyltransferases is shifted towards CD8 and CD9, and the overall cyclodextrin yield is increased by 12% compared to the native enzymes); Paenibacillus sp., Paenibacillus sp. A11 [Kaulpiboon 2007]
- starch -> cyclodextrin (to manipulate the product specificity of the Paenibacillus sp. A11 and Bacillus macerans cyclodextrin glycosyltransferases towards the preferential formation of gamma-cyclodextrin (CD8), crosslinked imprinted protein of cyclodextrin glycosyltransferase is prepared by applying enzyme imprinting and immobilization methodologies. The native enzyme produces CD6:CD7:CD8:CD9 ratios of 43:36:21:0 at 40°C. The size of the synthesis products formed bythe crosslinked imprinted cyclodextrin glycosyltransferases is shifted towards CD8 and CD9, and the overall cyclodextrin yield is increased by 12% compared to the native enzymes); Paenibacillus macerans [Kaulpiboon 2007]
- starch -> gamma-cyclodextrin; Evansella clarkii, Evansella clarkii 7364 [Nakagawa 2006]
- stevioside + beta-cyclodextrin -> 4'-O-alpha-D-glycosyl stevioside + 4''-O-alpha-D-maltosyl stevioside + ? (1,4-intermolecular transglycosylation, the substrate is an entkaurene diterpene glycoside, and is a constituent in Stevia rebaudiana leaves. It has therapeutic importance as substitute of sugar for diabetics. Enhancement of thre reaction under microwave assisted reaction, overview; product: formed to 66% and 24%, respectively, product identification by detailed NMR, LC-MS/MS studies); Cytobacillus firmus, Cytobacillus firmus 5119 [Jaitak 2009]
- stevioside + maltodextrin -> ? (the enzyme from strain BL-12 is more suitable for transglycosylation than the cyclization reaction, and is specific for the intermolecular transglycosylation of stevioside with maltodextrin as the most suitable glycosyl donor); Bacillus sp. (in: Bacteria), Bacillus sp. (in: Bacteria) BL-12 [Jung 2007]
- stevioside + starch -> ? (soluble, extrusion, or potato starch); Bacillus sp. (in: Bacteria), Bacillus sp. (in: Bacteria) BL-12 [Jung 2007]
- sweet potato starch + glycosyl acceptor -> beta-cyclodextrin; Alkalihalobacillus lehensis [Elbaz 2015]
- the immobilized enzyme, of both strains, as membrane biocatalysts forms mainly beta- and gamma-cyclodextrins after 6 h enzyme reaction at pH 9.0 of the reaction mixture, 35-37% of the reaction products formed are gamma-cyclodextrins; products: (not stated); Alkalihalobacillus pseudalcaliphilus [Atanasova 2009]
- wheat flour + polyphenol -> gallic acid-4-O-beta-D-glucopyranoside + ellagic acid-4-O-beta-D-glucopyranoside + catechin-4'-O-glucopyranoside (polyphenols derived from Moringa oleifera leaves extract); Trichoderma viride [Nazir 2018]

Metals and ions:
- Ni2+ and Na+ ions have weak effects on the enzyme activity; Paenibacillus illinoisensis [Lee 2013]
- enzyme activity is not affected by Ca2+, Na+, K+, Fe3+, ICH2COOH, and SDS at low concentration; Priestia megaterium [Pishtiyski 2008]
- (NH4)6Mo7O24 (5 mM, 115% of initial activity); Alkalihalobacillus pseudalcaliphilus [Kitayska 2011]
- Ba2+; Salimicrobium halophilum [Abelyan 2002]
- Ba2+ (0.5 mM, 125% of initial activity); Paenibacillus macerans [Li 2010b]
- Ba2+ (INMIA 3849, stabilizes enzyme); Salimicrobium halophilum [Tonkova 1998]
- Ba2+ (activates); Paenibacillus campinasensis [Alves-Prado 2007]
- BaCl2 (relative activity 102.4%); Weizmannia coagulans [Akimaru 1991]
- Ca2+; Geobacillus stearothermophilus, Bacillus sp. (in: Bacteria), Paenibacillus macerans, Niallia circulans, Weizmannia coagulans, Bacillus licheniformis, Lederbergia lentus, Salimicrobium halophilum [Nakamura 1976, Kato 1984, Fujita 1990, Akimaru 1991, Tonkova 1998, Rashid 2002, Li 2016a]
- Ca2+ (0.5 mM, 116% of initial activity); Paenibacillus macerans [Li 2010b]
- Ca2+ (4 mM CaCl2, relative activity 106%); Bacillus sp. (in: Bacteria) [Fujita 1990]
- Ca2+ (5 mM, 120% of initial activity); Alkalihalobacillus pseudalcaliphilus [Kitayska 2011]
- Ca2+ (about 110% activity at 1 mM); Parageobacillus thermoglucosidasius [Jia 2018]
- Ca2+ (activates); Cytobacillus firmus [Moriwaki 2007]
- Ca2+ (activates at 10 mM); Paenibacillus pabuli [Jemli 2007]
- Ca2+ (addition increases thermal stability); Niallia circulans [Nakamura 1976, Kato 1984]
- Ca2+ (contains 1 mol Ca2+ per mol of enzyme); Paenibacillus macerans [Akimaru 1991]
- Ca2+ (contains 2 mol Ca2+ per mol of enzyme, increases heat stability, denaturation temperature shifted from 70°C to 88°C); Weizmannia coagulans [Akimaru 1991]
- Ca2+ (protects enzyme from activity loss); Geobacillus stearothermophilus, Niallia circulans, Paenibacillus macerans, Alkalihalobacillus alcalophilus, Weizmannia coagulans, Bacillus licheniformis, Salimicrobium halophilum [Bovetto 1992a, Abelyan 2002]
- Ca2+ (raise the unfolding temperature of CGTase); Niallia circulans, Thermoanaerobacterium thermosulfurigenes, Bacillus sp. (in: Bacteria) [Kelly 2009]
- Ca2+ (slight activating effect (113% activity at 10 mM)); Paenibacillus illinoisensis [Lee 2013]
- Ca2+ (synergistic promoting effects of glycine and Ca2+ on the extracellular secretion of the recombinant protein in Escherichia coli, optimal at 150 mM and 20 mM, respectively, overview); Paenibacillus macerans [Li 2009b]
- Ca2+ (the enzyme has three Ca2+ binding sites. Ca2+ has a small contribution to the enzyme's thermostability); Niallia circulans [Li 2013]
- Ca2+ (the enzyme has two Ca2+ binding sites. Ca2+ has a small contribution to the enzyme's thermostability); Paenibacillus macerans [Li 2013]
- Ca2+ (the highest increase in beta-CGTase activity is 54.3% at 1 mM CaCl2 which is 5.6fold higher than that of the control. The highest increase in gamma-CGTase activity is 55.5% 1 mM CaCl2 which is 7.2fold higher than that of the control); Alkalihalobacillus pseudalcaliphilus [Zhang 2018]
- Ca2+ (thermal stability is remarkably increased by addition of calcium ions); Lederbergia lentus, Geobacillus stearothermophilus, Thermococcus kodakarensis [Sabioni 1992, Chung 1998, Rashid 2002]
- Ca2+ required xw-6-66; Paenibacillus sp. [Li 2017b]
- CaCl2 (relative activity 106.7%); Weizmannia coagulans [Akimaru 1991]
- CaCl2 5 mM, 20% activation of cross-linked enzyme crystals, 2% activation of soluble enzyme; Paenibacillus macerans [Kim 2003]
- CaCl2 activates at 1 mM; Niallia circulans [Vassileva 2007]
- Cd2+ (about 110% activity at 1 mM); Parageobacillus thermoglucosidasius [Jia 2018]
- Co2+ (activates); Paenibacillus campinasensis, Priestia megaterium [Alves-Prado 2007, Pishtiyski 2008]
- Co2+ 10 mM, 28% inhibition; Paenibacillus macerans [Arya 2006]
- CoCl2 activates at 4 mM; Niallia circulans [Vassileva 2007]
- Cu2+; Salimicrobium halophilum [Abelyan 2002]
- Cu2+ (5% enhancement of activity at 1 mM Cu2+); Alkalihalobacillus lehensis [Elbaz 2015]
- Cu2+ (INMIA 3849, stabilizes enzyme); Salimicrobium halophilum [Tonkova 1998]
- Cu2+ (about 108% activity at 1 mM); Parageobacillus thermoglucosidasius [Jia 2018]
- Cu2+ (activates); Priestia megaterium [Pishtiyski 2008]
- Cu2+ 10 mM, 20% inhibition; Paenibacillus macerans [Arya 2006]
- Fe2+; Salimicrobium halophilum [Abelyan 2002]
- Fe2+ (9% enhancement of activity at 1 mM Fe2+); Alkalihalobacillus lehensis [Elbaz 2015]
- Fe2+ (INMIA 3849, stabilizes enzyme); Salimicrobium halophilum [Tonkova 1998]
- Fe2+ 10 mM, 58% inhibition; Paenibacillus macerans [Arya 2006]
- FeCl2 (1 mM, 89.3% activation); Bacillus sp. (in: Bacteria) [Sian 2004]
- FeCl2 5 mM, 110% activation of cross-linked enzyme crystals, inhibition of soluble enzyme; Paenibacillus macerans [Kim 2003]
- FeSO4 (relative activity 107.6%); Weizmannia coagulans [Akimaru 1991]
- Hg2+ 10 mM, complete inhibition; Paenibacillus macerans [Arya 2006]
- K+ (5 mM, 110% of initial activity); Alkalihalobacillus pseudalcaliphilus [Kitayska 2011]
- K+ (80 mM KCl, relative activity 112%); Bacillus sp. (in: Bacteria) [Fujita 1990]
- Li+ (about 118% activity at 10 mM); Parageobacillus thermoglucosidasius [Jia 2018]
- Li2SO4 (relative activity 106%); Weizmannia coagulans [Akimaru 1991]

References:
[Kitahata 1974] Kitahata, S.; Tsuyama, N.; Okada, S. Purification and some properties of cyclodextrin glycosyltransferase from a strain of Bacillus species (1974), Agric. Biol. Chem., 38, 387-393.
[Nakamura 1976] Nakamura, N.; Horikoshi, K. Purification and properties of neutral-cyclodextrin glycosyl-transferase of an alkalophilic Bacillus sp. (1976), Agric. Biol. Chem., 40, 1785-1791.
[Bender 1977] Bender, H. Cyclodextrin glucanotransferase from Klebsiella pneumoniae. 1. Formation, purification and properties of the enzyme from Klebsiella pneumoniae M 5 al (1977), Arch. Microbiol., 111, 271-282.
[Ivony 1983] Ivony, K.; Szajani, B.; Seres, G. Immobilization of starch-degrading enzymes. I. A comparative study on soluble and immobilized cyclodextrin glycosyltransferase (1983), J. Appl. Biochem., 5, 158-164.
[Kato 1984] Kato, T.; Horikoshi, K. Immobilzed cyclomaltodextrin glucanotransferase of an alkalophilic Bacillus sp. No. 38-2 (1984), Biotechnol. Bioeng., 26, 595-598.
[Fujita 1990] Fujita, Y.; Tsubouchi, H.; Inagi, Y.; Tomita, K.; Ozaki, A.; Nakanishi, K. Purification and properties of cyclodextrin glycosyltransferase from Bacillus sp. AL-6 (1990), J. Ferment. Bioeng., 70, 150-154.
[Akimaru 1991] Akimaru, K.; Yagi, T.; Yamamoto, S. Purification and properties of Bacillus coagulans cyclomaltodextrin glucanotransferase (1991), J. Ferment. Bioeng., 71, 322-328.
[Lee 1991] Lee, S.H.; Shin, H.D.; Lee, Y.H. Evaluation of immobilization methods for cyclodextrin glucanotransferase and characterization of its enzymic properties (1991), J. Microbiol. Biotechnol., 1, 54-62.
[Tanaka 1991] Tanaka, M.; Muto, N.; Yamamoto, I. Characterization of Bacillus stearothermophilus cyclodextrin glucanotransferase in ascorbic acid 2-O-alpha-glucoside formation (1991), Biochim. Biophys. Acta, 1078, 127-132.
[Bovetto 1992a] Bovetto, L.J.; Backer, D.P.; Villette, J.R.; Sicard, P.J.; Bouquelet, S.J.L. Cyclomaltodextrin glucanotransferase from Bacillus circulans E 192. I. Purification and characterization of the enzyme (1992), Biotechnol. Appl. Biochem., 15, 48-58.
[Fujiwara 1992a] Fujiwara, S.; Kakihara, H.; Sakaguchi, K.; Imanaka, T. Analysis of mutations in cyclodextrin glucanotransferase from Bacillus stearothermophilus which affect cyclization characteristics and thermostability (1992), J. Bacteriol., 174, 7478-7481.
[Fujiwara 1992b] Fujiwara, S.; Kakihara, H.; Woo, K.B.; Lejeune, A.; Kanemoto, M.; Sakaguchi, K.; Imanaka, T. Cyclization characteristics of cyclodextrin glucanotransferase are conferred by the NH2-terminal region of the enzyme (1992), Appl. Environ. Microbiol., 58, 4016-4025.
[Sabioni 1992] Sabioni, J.G.; Park, Y.K. production and characterization of cyclodextrin glycosyltransferase from Bacillus lentus (1992), Starch Staerke, 44, 225-229.
[Shibuya 1993] Shibuya, T.; Miwa, Y.; Nakano, M.; Yamauchi, T.; Chaen, H.; Sakai, S.; Kurimoto, M. Enzymatic synthesis of a novel trisaccharide, glucosyl lactoside (1993), Biosci. Biotechnol. Biochem., 57, 56-60.
[Tomita 1993] Tomita, K.; Kaneda, M.; Kawamura, K.; Nakanishi, K. Purification and properties of a cyclodextrin glucanotransferase from Bacillus autolyticus 11149 and selective formation of beta-cyclodextrin (1993), J. Ferment. Bioeng., 75, 89-92.
[Villette 1993] Villette, J.R.; Helbecque, N.; Albani, J.R.; Sicard, P.J.; Bouquelet, J.L. Cyclomaltodextrin glucanotransferase from Bacillus circulans E 192: nitration with tetranitromethane (1993), Biotechnol. Appl. Biochem., 17, 205-216.
[Chung 1998] Chung, H.C.; Yoon, S.H.; Lee, M.J.; Kim, M.J.; Kweon, K.S.; Lee, I.W.; Kim, J.W.; Oh, B.H.; Lee, H.S.; Spiridonova, V.A.; Park, K.H. Characterization of a thermostable cyclodextrin glucanotransferase isolated from Bacillus stearothermophilus ET1 (1998), J. Agric. Food Chem., 46, 952-959.
[Park 1998] Park, D.C.; Kim, T.K.; Lee, Y.H. Characteristics of transglycosylation reaction of cyclodextrin glucanotransferase in the heterogeneous enzyme reaction system using extrusion starch as a glucosyl donor (1998), Enzyme Microb. Technol., 22, 217-222.
[Tonkova 1998] Tonkova, A. Bacterial cyclodextrin glucanotransferase (1998), Enzyme Microb. Technol., 22, 678-686.
[Gawande 1999] Gawande, B.N.; Goel, A.; Patkar, A.Y.; Nene, S.N. Purification and properties of a novel raw starch degrading cyclomaltodextrin glucanotransferase from Bacillus firmus (1999), Appl. Microbiol. Biotechnol., 51, 504-509.
[Jeang 1999] Jeang, C.L.; Wung, C.H.; Chang, B.Y.; Yeh, S.S.; Lour, D.W. Characterization of the Bacillus macerans cyclodextrin glucanotransferase overexpressed in Escherichia coli (1999), Proc. Natl. Sci. Counc. Repub. China B, 23, 62-68.
[Yamamoto 1999] Yamamoto, T.; Shiraki, K.; Fujiwara, S.; Takagi, M.; Fukui, K.; Imanaka, T. In vitro heat effect on functional and conformational changes of cyclodextrin glucanotransferase from hyperthermophilic archaea (1999), Biochem. Biophys. Res. Commun., 265, 57-61.
[Abelyan 2002] Abelyan, V.A.; Balayan, A.M.; Manukyan, L.S.; Afyan, K.B.; Meliksetyan, V.S.; Andreasyan, N.A.; Markosyan, A.A. Characteristics of cyclodextrin production using cyclodextrin glucanotransferases from various groups of microorganisms (2002), Appl. Biochem. Microbiol., 38, 616-624.
[Lee 2002] Lee, S.H.; Kim, Y.W.; Lee, S.; Auh, J.H.; Yoo, S.S.; Kim, T.J.; Kim, J.W.; Kim, S.T.; Rho, H.J.; Choi, J.H.; Kim, Y.B.; Park, K.H. Modulation of cyclizing activity and thermostability of cyclodextrin glucanotransferase and its application as an antistaling enzyme (2002), J. Agric. Food Chem., 50, 1411-1415.
[Rashid 2002] Rashid, N.; Cornista, J.; Ezaki, S.; Fukui, T.; Atomi, H.; Imanaka, T. Characterization of an archaeal cyclodextrin glucanotransferase with a novel C-terminal domain (2002), J. Bacteriol., 184, 777-784.
[Doukyu 2003] Doukyu, N.; Kuwahara, H.; Aono, R. Isolation of Paenibacillus illinoisensis that produces cyclodextrin glucanotransferase resistant to organic solvents (2003), Biosci. Biotechnol. Biochem., 67, 334-340.
[Cao 2005] Cao, X.; Jin, Z.; Wang, X.; Chen, F. A novel cyclodextrin glycosyltransferase from an alkalophilic Bacillus species: purification and characterization (2005), Food Res. Int., 38, 309-314.
[Leemhuis 2003] Leemhuis, H.; Kragh, K.M.; Dijkstra, B.W.; Dijkhuizen, L. Engineering cyclodextrin glycosyltransferase into a starch hydrolase with a high exo-specificity (2003), J. Biotechnol., 103, 203-212.
[Tsuchiyama 1991] Tsuchiyama, Y.; Yamamoto, K.; Asou, T.; Okabe, M.; Yagi, Y.; Okamoto, R. A novel process of cyclodextrin production by use of specific adsorbents. Part I. Screening of specific adsorbents (1991), J. Ferment. Bioeng., 71, 407-412.
[Lee 2003] Lee, K.W.; Shin, H.D.; Lee, Y.H. Catalytic function and affinity purification of site-directed mutant beta-cyclodextrin glucanotransferase from alkalophilic Bacillus firmus var. alkalophilus (2003), J. Mol. Catal. B, 26, 157-165.
[Kim 2003] Kim, W.; Chae, H.; Park, C.; Lee, K. Stability and activity of crosslinking enzyme crystals of cyclodextrin glucanotransferase isolated from Bacillus macerans (2003), J. Mol. Catal. B, 26, 287-292.
[Sian 2004] Sian, H.K.; Said, M.; Hassan, O.; Kamaruddin, K.; Ismail, A.F.; Rahman, R.A.; Mahmood, N.A.N.; Illias, R.M. Purification and characterization of cyclodextrin glucanotransferase from alkalophilic Bacillus sp. G1 (2004), Proc. Biochem., 40, 1101-1111.
[Kamaruddin 2005] Kamaruddin, K.; Illias, R.M.; Aziz, S.A.; Said, M.; Hassan, O. Effects of buffer properties on cyclodextrin glucanotransferase reactions and cyclodextrin production from raw sago (Cycas revoluta) starch (2005), Biotechnol. Appl. Biochem., 41, 117-125.
[Ferrarotti 2006] Ferrarotti, S.A.; Bolivar, J.M.; Mateo, C.; Wilson, L.; Guisan, J.M.; Fernandez-Lafuente, R. Immobilization and stabilization of a cyclodextrin glycosyltransferase by covalent attachment on highly activated glyoxyl-agarose supports (2006), Biotechnol. Prog., 22, 1140-1145.
[Tardioli 2006] Tardioli, P.W.; Zanin, G.M.; de Moraes, F.F. Characterization of Thermoanaerobacter cyclomaltodextrin glucanotransferase immobilized on glyoxyl-agarose (2006), Enzyme Microb. Technol., 39, 1270-1278.
[Arya 2006] Arya, S.K.; Srivastava, S.K. Kinetics of immobilized cyclodextrin gluconotransferase produced by Bacillus macerans ATCC 8244 (2006), Enzyme Microb. Technol., 39, 507-510.
[Rahman 2006] Rahman, K.; Illias, R.M.; Hassan, O.; Mahmood, N.A.; Rashid, N.A. Molecular cloning of a cyclodextrin glucanotransferase gene from alkalophilic Bacillus sp. TS1-1 and characterization of the recombinant enzyme (2006), Enzyme Microb. Technol., 39, 74-84.
[Kaulpiboon 2007] Kaulpiboon, J.; Pongsawasdi, P.; Zimmermann, W. Molecular imprinting of cyclodextrin glycosyltransferases from Paenibacillus sp. A11 and Bacillus macerans with gamma-cyclodextrin (2007), FEBS J., 274, 1001-1010.
[Jeang 2005] Jeang, C.L.; Lin, D.G.; Hsieh, S.H. Characterization of cyclodextrin glycosyltransferase of the same gene expressed from Bacillus macerans, Bacillus subtilis, and Escherichia coli (2005), J. Agric. Food Chem., 53, 6301-6304.
[Nakagawa 2006] Nakagawa, Y.; Takada, M.; Ogawa, K.; Hatada, Y.; Horikoshi, K. Site-directed mutations in alanine 223 and glycine 255 in the acceptor site of gamma-cyclodextrin glucanotransferase from alkalophilic Bacillus clarkii 7364 affect cyclodextrin production (2006), J. Biochem., 140, 329-336.
[Rha 2005] Rha, C.; Lee, D.; Kim, S.; Min, W.; Byun, S.; Kweon, D.; Han, N.S.; Seo, J. Production of cyclodextrin by poly-lysine fused Bacillus macerans cyclodextrin glycosyltransferase immobilized on cation exchanger (2005), J. Mol. Catal. B, 34, 39-43.
[Vassileva 2007] Vassileva, A.; Atanasova, N.; Ivanova, V.; Dhulster, P.; Tonkova, A. Characterisation of cyclodextrin glucanotransferase from Bacillus circulans ATCC 21783 in terms of cyclodextrin production (2007), Ann. Microbiol., 57, 609-615.
[Alves-Prado 2007] Alves-Prado, H.F.; Gomes, E.; da Silva, R. Purification and characterization of a cyclomaltodextrin glucanotransferase from Paenibacillus campinasensis strain H69-3 (2007), Appl. Biochem. Biotechnol., 137-140, 41-55.
[Pishtiyski 2008] Pishtiyski, I.; Popova, V.; Zhekova, B. Characterization of cyclodextrin glucanotransferase produced by Bacillus megaterium (2008), Appl. Biochem. Biotechnol., 144, 263-272.
[Jemli 2007] Jemli, S.; Ben Messaoud, E.; Ayadi-Zouari, D.; Naili, B.; Khemakhem, B.; Bejar, S. A beta-cyclodextrin glycosyltransferase from a newly isolated Paenibacillus pabuli US132 strain: purification, properties and potential use in bread-making (2007), Biochem. Eng. J., 34, 44-50.
[Jung 2007] Jung, S.; Kim, T.; Lee, K.; Lee, Y. Catalytic properties of beta -cyclodextrin glucanotransferase from alkalophilic Bacillus sp. BL-12 and intermolecular transglycosylation of stevioside (2007), Biotechnol. Bioprocess Eng., 12, 207-212.
[Kelly 2008b] Kelly, R.M.; Leemhuis, H.; Gaetjen, L.; Dijkhuizen, L. Evolution toward small molecule inhibitor resistance affects native enzyme function and stability, generating acarbose-insensitive cyclodextrin glucanotransferase variants (2008), J. Biol. Chem., 283, 10727-10734.
[Moriwaki 2007] Moriwaki, C.; Costa, G.L.; Pazzetto, R.; Zanin, G.M.; Moraes, F.F.; Portilho, M.; Matioli, G. Production and characterization of a new cyclodextrin glycosyltransferase from Bacillus firmus isolated from Brazilian soil (2007), Process Biochem., 42, 1384-1390.
[Kelly 2009] Kelly, R.M.; Dijkhuizen, L.; Leemhuis, H. The evolution of cyclodextrin glucanotransferase product specificity (2009), Appl. Microbiol. Biotechnol., 84, 119-133.
[Atanasova 2009] Atanasova, N.; Kitayska, T.; Yankov, D.; Safarikova, M.; Tonkova, A. Cyclodextrin glucanotransferase production by cell biocatalysts of alkaliphilic bacilli (2009), Biochem. Eng. J., 46, 278-285.
[Jaitak 2009] Jaitak, V.; Kaul, V.K.; Bandna, V.K.; Kumar, N.; Singh, B.; Savergave, L.S.; Jogdand, V.V.; Nene, S. Simple and efficient enzymatic transglycosylation of stevioside by beta-cyclodextrin glucanotransferase from Bacillus firmus (2009), Biotechnol. Lett., 31, 1415-1420.
[Li 2009b] Li, Z.F.; Li, B.; Liu, Z.G.; Wang, M.; Gu, Z.B.; Du, G.C.; Wu, J.; Chen, J. Calcium leads to further increase in glycine-enhanced extracellular secretion of recombinant alpha-cyclodextrin glycosyltransferase in Escherichia coli (2009), J. Agric. Food Chem., 57, 6231-6237.
[Kitayska 2011] Kitayska, T.; Petrova, P.; Ivanova, V.; Tonkova, A.I. Purification and properties of a new thermostable cyclodextrin glucanotransferase from Bacillus pseudalcaliphilus 8SB (2011), Appl. Biochem. Biotechnol., 165, 1285-1295.
[Li 2010b] Li, Z.; Li, B.; Gu, Z.; Du, G.; Wu, J.; Chen, J. Extracellular expression and biochemical characterization of alpha-cyclodextrin glycosyltransferase from Paenibacillus macerans (2010), Carbohydr. Res., 345, 886-892.
[Ibrahim 2012] Ibrahim, A.S.; Al-Salamah, A.A.; El-Tayeb, M.A.; El-Badawi, Y.B.; Antranikian, G. A novel cyclodextrin glycosyltransferase from alkaliphilic Amphibacillus sp. NPST-10: purification and properties (2012), Int. J. Mol. Sci., 13, 10505-10522.
[Goh 2012a] Goh, P.H.; Illias, R.M.; Goh, K.M. Rational mutagenesis of cyclodextrin glucanotransferase at the calcium binding regions for enhancement of thermostability (2012), Int. J. Mol. Sci., 13, 5307-5323.
[Elbaz 2015] Elbaz, A.F.; Sobhi, A.; ElMekawy, A. Purification and characterization of cyclodextrin beta-glucanotransferase from novel alkalophilic bacilli (2015), Bioprocess Biosyst. Eng., 38, 767-776.
[Li 2016a] Li, Z.; Huang, M.; Gu, Z.; Holler, T.P.; Cheng, L.; Hong, Y.; Li, C. Asp577 mutations enhance the catalytic efficiency of cyclodextrin glycosyltransferase from Bacillus circulans (2016), Int. J. Biol. Macromol., 83, 111-116.
[Li 2013] Li, C.; Ban, X.; Gu, Z.; Li, Z. Calcium ion contribution to thermostability of cyclodextrin glycosyltransferase is closely related to calcium-binding site CaIII (2013), J. Agric. Food Chem., 61, 8836-8841.
[Lee 2013] Lee, Y.; Zhou, Y.; Park, D.; Chang, J.; Choi, Y. beta-Cyclodextrin production by the cyclodextrin glucanotransferase from Paenibacillus illinoisensis ZY-08: Cloning, purification, and properties (2013), World J. Microbiol. Biotechnol., 29, 865-873.
[Han 2020] Han, R.; Ni, J.; Zhou, J.; Dong, J.; Xu, G.; Ni, Y. Engineering of cyclodextrin glycosyltransferase reveals pH-regulated mechanism of enhanced long-chain glycosylated sophoricoside specificity (2020), Appl. Environ. Microbiol., 86, e00004-20 .
[Ji 2020] Ji, H.; Bai, Y.; Li, X.; Zheng, D.; Shen, Y.; Jin, Z. Structural and property characterization of corn starch modified by cyclodextrin glycosyltransferase and specific cyclodextrinase (2020), Carbohydr. Polym., 237, 116137 .
[Tao 2019] Tao, X.; Su, L.; Wu, J. Current studies on the enzymatic preparation 2-O-alpha-D-glucopyranosyl-L-ascorbic acid with cyclodextrin glycosyltransferase (2019), Crit. Rev. Biotechnol., 39, 249-257 .
[Upadhyay 2019] Upadhyay, D.; Sharma, S.; Shrivastava, D.; Kulshreshtha, N.M. Production and characterization of beta-cyclodextrin glucanotransferase from Bacillus sp. ND1 (2019), J. Basic Microbiol., 59, 192-205 .
[Zhang 2017] Zhang, J.; Zhang, Y.; Li, M. High-level secretion and characterization of cyclodextrin glycosyltransferase in recombinant Komagataella phaffii (2017), J. Biotechnol., 259, 126-134 .
[Nazir 2018] Nazir, S.; Sulistyo, J.; Hashmi, M.; Ho, A.; Khan, M. Enzymatic synthesis of polyphenol glycosides catalyzed by transglycosylation reaction of cyclodextrin glucanotransferase derived from Trichoderma viride (2018), J. Food Sci. Technol., 55, 3026-3034 .
[Han 2017] Han, R.; Ge, B.; Jiang, M.; Xu, G.; Dong, J.; Ni, Y. High production of genistein diglucoside derivative using cyclodextrin glycosyltransferase from Paenibacillus macerans (2017), J. Ind. Microbiol. Biotechnol., 44, 1343-1354 .
[Sonnendecker 2017] Sonnendecker, C.; Wei, R.; Kurze, E.; Wang, J.; Oeser, T.; Zimmermann, W. Efficient extracellular recombinant production and purification of a Bacillus cyclodextrin glucanotransferase in Escherichia coli (2017), Microb. Cell Fact., 16, 87 .
[Zhang 2018] Zhang, J.; Li, M.; Zhang, Y. Enhancing the thermostability of recombinant cyclodextrin glucanotransferase via optimized stabilizer (2018), Process Biochem., 67, 64-70 .
[Li 2020] Li, X.; Sun, J.; Wang, W.; Guo, J.; Song, K.; Hao, J. Site-saturation mutagenesis of proline 176 in cyclodextrin glucosyltransferase from Bacillus sp. Y112 effects product specificity and enzymatic properties (2020), Process Biochem., 94, 180-189 .
[Li 2017b] Li, Y.; Wei, L.; Zhu, Z.; Li, S.; Wang, J.; Xin, Q.; Wang, H.; Lu, F.; Qin, H. Rational design to change product specificities and thermostability of cyclodextrin glycosyltransferase from Paenibacillus sp. (2017), RSC Adv., 7, 13726-13732 .
[M. Gholizadeh 2016] M. Gholizadeh, H.; Khesali Aghtaei, H.; Sanjari, S.; Vahabzadeh, F. Bacillus sp. DSM 2523 entrapped within chitosan beads used as the whole cell biocatalyst for the production of cyclodextrin glucanotransferase in a fluidized bed bioreactor (2016), Starch Staerke, 68, 989-998 .
[Jia 2018] Jia, X.; Ye, X.; Chen, J.; Lin, X.; Vasseur, L.; You, M. Purification and biochemical characterization of a cyclodextrin glycosyltransferase from Geobacillus thermoglucosidans CHB1 (2018), Starch Staerke, 70, 1700016 .